Biotin metabolism in Rhodotorula toruloides
Subsystem of rhto, a genome-scale metabolic model of Rhodotorula toruloides. It holds 4 reactions and 4 genes.

- acetyl-CoA + ATP + bicarbonate → ADP + H+ + malonyl-CoA + phosphate in the cytoplasm. acetyl-CoA carboxylase, reaction (EC 6.3.4.14), encoded by RHTO_02161 and RHTO_02004. Identified from homology to Yarrowia lipolytica
- 8-amino-7-oxononanoate + S-adenosyl-L-methionine ⇌ 7,8-diaminononanoate + S-adenosyl-4-methylthio-2-oxobutanoate in the cytoplasm. adenosylmethionine-8-amino-7-oxononanoate transaminase (EC 2.6.1.62), encoded by RHTO_02358. Identified from homology, manual curation
- dethiobiotin + polysulphur ⇌ biotin + 2 H+ in the cytoplasm. biotin synthase (EC 2.8.1.6), encoded by RHTO_00205. Included by getModelFromHomology
- ATP + biotin + H+ → biotinyl-5'-AMP + diphosphate in the cytoplasm. biotin-[acetyl-CoA-carboxylase] ligase (EC 6.3.4.-, 6.3.4.10, 6.3.4.11, 6.3.4.15, 6.3.4.9), encoded by RHTO_02161. Included by getModelFromHomology

Genes: RHTO_02161, RHTO_02004, RHTO_02358, RHTO_00205